Reaction: alpha-D-glucose (MNXM1105027) + (R)-prunasin (MNXM731718) = (R)-amygdalin (MNXM735862) + H2O (WATER)
Mass and charge balanced.
Compounds:
- alpha-D-glucose (MNXM1105027; chebi:17925), C6H12O6, charge 0, SMILES OC[C@H]1O[C@H](O)[C@H](O)[C@@H](O)[C@@H]1O
- (R)-prunasin (MNXM731718; chebi:17396), C14H17NO6, charge 0, SMILES N#C[C@H](O[C@@H]1O[C@H](CO)[C@@H](O)[C@H](O)[C@H]1O)C1=CC=CC=C1
- (R)-amygdalin (MNXM735862; chebi:17019), C20H27NO11, charge 0, SMILES N#C[C@H](O[C@@H]1O[C@H](CO[C@@H]2O[C@H](CO)[C@@H](O)[C@H](O)[C@H]2O)[C@@H](O)[C@H](O)[C@H]1O)C1=CC=CC=C1
- H2O (WATER; mnx:WATER), H2O, charge 0, SMILES [H]O[H]

The same reaction in each source database:
- ModelSEED: (R)-Prunasin + alpha-D-Glucose = H2O + (R)-Amygdalin

Names: amygdalin beta-glucosidase; R02985
EC numbers: 3.2.1.117 (amygdalin beta-glucosidase)
Source identifiers: ModelSEED rxn15387
MetaNetX MNXR192117
